Model depicting HDG11′ integration of tZR and ABA signaling to regulate DNJ biosynthesis
An HDG11-mediated transcriptional network regulates 1-deoxynojirimycin biosynthesis in mulberry. Zhen Yang, et al. Plant Physiol. 2025 Nov;199(3). PMC12631768, F7

A model depicting HDG11′ integration of tZR and ABA signaling to regulate DNJ biosynthesis. The TFs ZFHD6, TCP14, and ATHB40 act as positive regulators of the DNJ biosynthetic gene MnGutB1. Upon activation of the tZR and ABA signaling pathway, HDG11 indirectly activates the transcription of MnGutB1 through ZFHD6, TCP14, and ATHB40. Moreover, HDG11 forms transcriptional complexes with TCP14 and ATHB40 individually
